SBML model, repository popellab/SPQSP_PDAC: Immune Oncology Model (part 4 of 6)

230. Reaction_230: B [V_LN] => (nothing)
   rate = mwe7c007ad_fc88_4372_ba01_05ee93dabc23 * mw41389e9d_c01f_4eff_8d63_013ac90f756d
   B cell death in the lymph node
231. Reaction_231: B [V_T] => (nothing)
   rate = mwe7c007ad_fc88_4372_ba01_05ee93dabc23 * mwc341d209_4410_4f3d_b1fd_03efac9203ad
   B cell death in the tumor compartment
232. Reaction_232: B [V_T] => Plasma [V_T]
   rate = mwc0fa65e2_bb92_4a47_95ae_42051495f1bb * mwc341d209_4410_4f3d_b1fd_03efac9203ad
   Tumor-local B -> plasma differentiation
233. Reaction_233: Plasma [V_T] => (nothing)
   rate = mwefd2876d_d8ce_4225_8dba_bdccf954744c * mw1c9dbdcd_059e_493a_b9f2_5245caa1e88d
   Plasma cell death in the tumor compartment
234. Reaction_234: Plasma [V_T] => (nothing)
   rate = mw23a009f5_23a0_4cc0_8660_956fae85e948 * mw1c9dbdcd_059e_493a_b9f2_5245caa1e88d * mwbb0d30c4_09ad_4886_bcd0_fa9a4b39f54c / (mwd1549caa_70e1_4889_b902_26e880d64e4c^2 + mwbb0d30c4_09ad_4886_bcd0_fa9a4b39f54c)
   Plasma clearance upon antigen clearance
235. Reaction_235: B [V_C] => B [V_P]
   rate = mw943e738d_e409_40e2_9b39_5ec19b4f69d3 * mw16e989c9_a187_49b7_b111_e22449c185d0
   B cell transport into the peripheral compartment
236. Reaction_236: B [V_P] => B [V_C]
   rate = mw98a4b1f2_72fa_42ad_aab5_58c66a7f44e1 * mw180b0221_5852_46b4_b26e_a4ab75bf814e
   B cell transport out of the peripheral compartment
237. Reaction_237: B [V_C] => B [V_T]
   rate = mwb91fe223_dac4_4030_a256_ef2c54025b1c * mw026862eb_87b1_405a_b373_64e65f51ca39 * mw16e989c9_a187_49b7_b111_e22449c185d0 * mwd1549caa_70e1_4889_b902_26e880d64e4c^2 / (mwd1549caa_70e1_4889_b902_26e880d64e4c^2 + mwbb0d30c4_09ad_4886_bcd0_fa9a4b39f54c)
   B cell transport into the tumor compartment
238. Reaction_238: B [V_LN] => B [V_C]
   rate = mwc15b4498_48dc_4e0e_a8d4_0b032511d67c * mw41389e9d_c01f_4eff_8d63_013ac90f756d
   B cell transport out of the lymph node
239. Reaction_239: (nothing) => CCL2 [V_T]
   rate = mw94617514_142c_461d_be31_f85f04517998 * mwd1549caa_70e1_4889_b902_26e880d64e4c
   CCL2 secretion by MDSCs and cancer cells
240. Reaction_240: CCL2 [V_T] => (nothing)
   rate = mwf774ee1a_d9f2_4ec8_a0bb_c98cb03fe65b * mw03a7990c_81f1_435e_9f9e_3f1bab897f4f * mw026862eb_87b1_405a_b373_64e65f51ca39
   CCL2 degradation
241. Reaction_241: (nothing) => MDSC [V_T]
   rate = mw23d0642d_8171_4ba6_93c0_fa9f01b9712a * mw026862eb_87b1_405a_b373_64e65f51ca39 * mw03a7990c_81f1_435e_9f9e_3f1bab897f4f / (mw03a7990c_81f1_435e_9f9e_3f1bab897f4f + mwe77b8415_1004_4cbd_9482_0132505592fd) * (1 + mw860f9295_8557_49aa_8c9e_079f94004b82)
   Recruitment of MDSC to tumor (enhanced by IL-6)
242. Reaction_242: MDSC [V_T] => (nothing)
   rate = mw2868e788_42a9_4e0c_a5c0_1cf2d12e3bc4 * mw80227e92_ec76_4c45_b9af_294861e65fe1
   MDSC death in the tumor compartment
243. Reaction_243: MDSC [V_T] => (nothing)
   rate = mw23a009f5_23a0_4cc0_8660_956fae85e948 * mw80227e92_ec76_4c45_b9af_294861e65fe1 * mwbb0d30c4_09ad_4886_bcd0_fa9a4b39f54c / (mwd1549caa_70e1_4889_b902_26e880d64e4c^2 + mwbb0d30c4_09ad_4886_bcd0_fa9a4b39f54c)
   MDSC death upon tumor eradication
244. Reaction_244: NO [V_T] => (nothing)
   rate = mwfda29a2e_bba8_4ef9_9fd4_66a4cd95f369 * mw6aeb7580_6ae7_44f7_840f_0a8419d00f38 * mw026862eb_87b1_405a_b373_64e65f51ca39
   NO degradation
245. Reaction_245: ArgI [V_T] => (nothing)
   rate = mw3083e53f_64ae_4a4f_ab21_cf87482e2ba7 * mw60bd047c_ce4a_49d2_b53f_2bff3dae2c7e * mw026862eb_87b1_405a_b373_64e65f51ca39
   ArgI degradation
246. Reaction_246: (nothing) => NO [V_T]
   rate = mw3f5d9097_7663_498d_bceb_a35b618e97b7 * mw80227e92_ec76_4c45_b9af_294861e65fe1
   NO secretion from MDSC
247. Reaction_247: (nothing) => ArgI [V_T]
   rate = mwf3dd212a_3633_4d7c_ace8_0feadada5c81 * mw80227e92_ec76_4c45_b9af_294861e65fe1
   ArgI secretion from MDSC
248. Reaction_248: NabP [V_1] <=> NabP [V_2]
   rate = mwcbcbed09_69a3_49b7_8b0d_ba657f0f6988 / (mw2ddda1e3_6725_42a7_baff_a31b682843f0 + mw274c12ff_4327_4138_b3b1_2d6ff5ddfb51) * mw2ddda1e3_6725_42a7_baff_a31b682843f0 - mwcbcbed09_69a3_49b7_8b0d_ba657f0f6988 / (mwbdc398d3_7574_4141_9645_df1fe2ed0aac + mw274c12ff_4327_4138_b3b1_2d6ff5ddfb51) * mwbdc398d3_7574_4141_9645_df1fe2ed0aac
   Intercompartmental distribution of nab-paclitaxel (V1<->V2, saturable)
249. Reaction_249: NabP [V_1] <=> NabP [V_3]
   rate = mw7d65cf96_7687_45b2_8f5d_13daaf7999bb * mw2ddda1e3_6725_42a7_baff_a31b682843f0 - mw7d65cf96_7687_45b2_8f5d_13daaf7999bb * mw5a3e5a68_baf3_49c4_addf_24a385781118
   Intercompartmental clearance of nab-paclitaxel (V1<->V3, linear)
250. Reaction_250: NabP [V_1] => (nothing)
   rate = mw98b6b194_f3e6_48e3_8855_1afeae5c66d0 / (mw2ddda1e3_6725_42a7_baff_a31b682843f0 + mw6d42a100_3dd4_4210_854b_41bfa365781c) * mw2ddda1e3_6725_42a7_baff_a31b682843f0
   Clearance of nab-paclitaxel from V1 (saturable)
251. Reaction_251: C1 [V_T] => C_x [V_T]
   rate = mw79426b79_2c2b_43af_ac16_9ae358a9898c * mwd7b3f48c_b5ce_4201_bf18_87b588f9c924 * mw96efa27e_7dbc_4746_bc71_951240b6a2a0 / (mw96efa27e_7dbc_4746_bc71_951240b6a2a0 + mwb9076895_4520_4bff_a92f_01ad8f2c8fe7) * min(mwd1549caa_70e1_4889_b902_26e880d64e4c, mweef02b24_9fd1_4248_8553_2209ea356a95) / mwd1549caa_70e1_4889_b902_26e880d64e4c
   Cancer cell death by nab-paclitaxel (Emax)
252. Reaction_252: C2 [V_T] => C_x [V_T]
   rate = mw79426b79_2c2b_43af_ac16_9ae358a9898c * mwe243ce15_95b9_40f2_8f29_3135d95a73fe * mw96efa27e_7dbc_4746_bc71_951240b6a2a0 / (mw96efa27e_7dbc_4746_bc71_951240b6a2a0 + mwb9076895_4520_4bff_a92f_01ad8f2c8fe7 * mw0db19015_4935_4f0a_b223_01fb1bb35bea) * min(mwd1549caa_70e1_4889_b902_26e880d64e4c, mweef02b24_9fd1_4248_8553_2209ea356a95) / mwd1549caa_70e1_4889_b902_26e880d64e4c
   Resistant-clone (C2) death by nab-paclitaxel (Emax, IC50 x r_resist)
253. Reaction_253: gem [C_gem] => gem [P1_gem]
   rate = mwfba5a985_4d4b_4965_bd13_f56ed7350181 / mw4d985f4c_a67c_4471_9da2_e6bca88b7633 * mw164d0e3c_04e3_434f_a5c8_41003deb809d * mw7470fcf0_3957_4f50_b630_763b84a2c37c
   Distribution of gem central->P1
254. Reaction_254: gem [P1_gem] => gem [C_gem]
   rate = mwfba5a985_4d4b_4965_bd13_f56ed7350181 / mw4b3c2390_ef38_45bd_9bcb_d4f61a44f492 * mwf8d1095f_1c84_47b5_843c_8a4eec7024dd * mwd34eaff1_ec34_4843_94f3_130e0ed427eb
   Redistribution of gem P1->central
255. Reaction_255: gem [C_gem] => (nothing)
   rate = mwe5e7b976_cb03_412f_9ba5_9e009d8d07d5 / mw4d985f4c_a67c_4471_9da2_e6bca88b7633 * mw164d0e3c_04e3_434f_a5c8_41003deb809d * mw7470fcf0_3957_4f50_b630_763b84a2c37c
   Linear clearance of gem from central
256. Reaction_256: C1 [V_T] => C_x [V_T]
   rate = mw675d32af_b85a_4dd1_8067_8c17f23b62cf * mwd7b3f48c_b5ce_4201_bf18_87b588f9c924 * mw1770090f_3a45_421f_8a6e_c12a561c8667 / (mw1770090f_3a45_421f_8a6e_c12a561c8667 + mwb05fc1e3_3601_476f_953b_2840897f5a5d) * min(mwd1549caa_70e1_4889_b902_26e880d64e4c, mw9d7b3ebd_45ba_4fd3_b7da_23b7cd0932f4) / mwd1549caa_70e1_4889_b902_26e880d64e4c
   Cancer cell kill by gem (gem, Emax)
257. Reaction_257: C2 [V_T] => C_x [V_T]
   rate = mw675d32af_b85a_4dd1_8067_8c17f23b62cf * mwe243ce15_95b9_40f2_8f29_3135d95a73fe * mw1770090f_3a45_421f_8a6e_c12a561c8667 / (mw1770090f_3a45_421f_8a6e_c12a561c8667 + mwb05fc1e3_3601_476f_953b_2840897f5a5d * mw0db19015_4935_4f0a_b223_01fb1bb35bea) * min(mwd1549caa_70e1_4889_b902_26e880d64e4c, mw9d7b3ebd_45ba_4fd3_b7da_23b7cd0932f4) / mwd1549caa_70e1_4889_b902_26e880d64e4c
   Resistant-clone (C2) kill by gem (gem, Emax, IC50 x r_resist)
258. Reaction_258: fu5 [C_fu5] => (nothing)
   rate = mw92580c5e_5f62_4da8_b1b4_98206dbf1034 / mw06456443_2a0f_44dc_a783_92b36e56e69c * mwd9d0581d_35e7_4a29_be9a_8160326288e4 / (mw9bf6ae5b_43a3_4399_9ddb_9d96d893be1a + mwd9d0581d_35e7_4a29_be9a_8160326288e4) * mw424fb3c8_5712_4aba_ac93_4746f895ef66
   Nonlinear (Michaelis-Menten) elimination of fu5 from central
259. Reaction_259: C1 [V_T] => C_x [V_T]
   rate = mw1f52ff2b_d1f1_489c_bcf7_1010a9f745b9 * mwd7b3f48c_b5ce_4201_bf18_87b588f9c924 * mw59794220_1825_43c1_a08f_4c45ba955082 / (mw59794220_1825_43c1_a08f_4c45ba955082 + mw829b7056_421b_4767_b7db_b86bccb52191) * min(mwd1549caa_70e1_4889_b902_26e880d64e4c, mwdc2dc855_869c_49ae_a72b_004b7a340ff5) / mwd1549caa_70e1_4889_b902_26e880d64e4c
   Cancer cell kill by fu5 (fu5, Emax)
260. Reaction_260: C2 [V_T] => C_x [V_T]
   rate = mw1f52ff2b_d1f1_489c_bcf7_1010a9f745b9 * mwe243ce15_95b9_40f2_8f29_3135d95a73fe * mw59794220_1825_43c1_a08f_4c45ba955082 / (mw59794220_1825_43c1_a08f_4c45ba955082 + mw829b7056_421b_4767_b7db_b86bccb52191 * mw0db19015_4935_4f0a_b223_01fb1bb35bea) * min(mwd1549caa_70e1_4889_b902_26e880d64e4c, mwdc2dc855_869c_49ae_a72b_004b7a340ff5) / mwd1549caa_70e1_4889_b902_26e880d64e4c
   Resistant-clone (C2) kill by fu5 (fu5, Emax, IC50 x r_resist)
261. Reaction_261: oxa [C_oxa] => oxa [P1_oxa]
   rate = mwc411cc82_80be_4879_bbb4_3fdb0a492764 / mwf2802945_1b7c_4772_9d37_533fb5f9cc2a * mwfcab241f_8b67_46e9_876a_21b97148c6d2 * mwe0ec4e26_e408_4ef8_ad21_e2ef419445f7
   Distribution of oxa central->P1
262. Reaction_262: oxa [P1_oxa] => oxa [C_oxa]
   rate = mwc411cc82_80be_4879_bbb4_3fdb0a492764 / mw66fe8d63_175a_4672_a0fb_d2ee89867886 * mw900f4154_25ba_4823_9bb3_69fb06a22db0 * mwd44b65a4_072f_4d17_8b52_c0d6f1a18980
   Redistribution of oxa P1->central
263. Reaction_263: oxa [C_oxa] => oxa [P2_oxa]
   rate = mwc6a6ad58_b924_4b67_8f6f_7cce71421627 / mwf2802945_1b7c_4772_9d37_533fb5f9cc2a * mwfcab241f_8b67_46e9_876a_21b97148c6d2 * mwe0ec4e26_e408_4ef8_ad21_e2ef419445f7
   Distribution of oxa central->P2
264. Reaction_264: oxa [P2_oxa] => oxa [C_oxa]
   rate = mwc6a6ad58_b924_4b67_8f6f_7cce71421627 / mwb62381ee_3ceb_4c0c_8dc8_f09dd34e536c * mw424e4d08_34a3_489a_9049_2dcea1656986 * mw0cf7fd9a_b072_4a62_a435_c4443c87dd70
   Redistribution of oxa P2->central
265. Reaction_265: oxa [C_oxa] => (nothing)
   rate = mw45f6994d_6878_41ac_b609_71d3f44498d9 / mwf2802945_1b7c_4772_9d37_533fb5f9cc2a * mwfcab241f_8b67_46e9_876a_21b97148c6d2 * mwe0ec4e26_e408_4ef8_ad21_e2ef419445f7
   Linear clearance of oxa from central
266. Reaction_266: C1 [V_T] => C_x [V_T]
   rate = mw91c2135c_2a2c_43d0_ae65_39a42e6db0b1 * mwd7b3f48c_b5ce_4201_bf18_87b588f9c924 * mwc994ade5_2d76_4496_be08_b106bc10ebfe / (mwc994ade5_2d76_4496_be08_b106bc10ebfe + mw9919fb83_0f0d_4cfd_b5bb_a7f907d90b76) * min(mwd1549caa_70e1_4889_b902_26e880d64e4c, mwf17cffb8_a10d_457e_bd80_0d32172eb972) / mwd1549caa_70e1_4889_b902_26e880d64e4c
   Cancer cell kill by oxa (oxa, Emax)
267. Reaction_267: C2 [V_T] => C_x [V_T]
   rate = mw91c2135c_2a2c_43d0_ae65_39a42e6db0b1 * mwe243ce15_95b9_40f2_8f29_3135d95a73fe * mwc994ade5_2d76_4496_be08_b106bc10ebfe / (mwc994ade5_2d76_4496_be08_b106bc10ebfe + mw9919fb83_0f0d_4cfd_b5bb_a7f907d90b76 * mw0db19015_4935_4f0a_b223_01fb1bb35bea) * min(mwd1549caa_70e1_4889_b902_26e880d64e4c, mwf17cffb8_a10d_457e_bd80_0d32172eb972) / mwd1549caa_70e1_4889_b902_26e880d64e4c
   Resistant-clone (C2) kill by oxa (oxa, Emax, IC50 x r_resist)
268. Reaction_268: iri [C_iri] => iri [P1_iri]
   rate = mwfd575291_1cde_4794_9486_38d801cc1d49 / mw7549ea2c_94d3_4638_937c_368d6d50f7de * mwa8ac9129_d62c_40b1_a071_440d04dd6163 * mw5dafd6de_85d7_4f27_a298_8c865575d1ec
   Distribution of iri central->P1
269. Reaction_269: iri [P1_iri] => iri [C_iri]
   rate = mwfd575291_1cde_4794_9486_38d801cc1d49 / mweab33966_aeba_4b05_bfcf_20621adedb50 * mw2719cc64_23f4_4f55_b350_9e486347b1a6 * mw6cab243d_b8cf_4dc3_89ab_c98dd386eace
   Redistribution of iri P1->central
270. Reaction_270: iri [C_iri] => (nothing)
   rate = mw77ef5142_9194_4e9d_afb9_0e1fcc8fa234 / mw7549ea2c_94d3_4638_937c_368d6d50f7de * mwa8ac9129_d62c_40b1_a071_440d04dd6163 * mw5dafd6de_85d7_4f27_a298_8c865575d1ec
   Linear clearance of iri from central
271. Reaction_271: (nothing) => sn38 [C_sn38]
   rate = mw743aa1ac_187a_4240_84cc_7704ec69fdaa * mw2d306d6b_121a_4391_a885_db2164e0443b * mw77ef5142_9194_4e9d_afb9_0e1fcc8fa234 * mwa8ac9129_d62c_40b1_a071_440d04dd6163 / mwb04e2d44_83bb_4360_8a4a_ef3b42d58a20 * mw230a25c3_199f_409d_893b_5c4b57969210
   Formation of sn38 from iri (fraction Fm of parent clearance)
272. Reaction_272: sn38 [C_sn38] => (nothing)
   rate = mwe51cd0d4_9392_470a_98f2_e579ff108c22 / mwb04e2d44_83bb_4360_8a4a_ef3b42d58a20 * mw0bb1e4c3_5ae2_46e9_b26d_833190fe8c5f * mw230a25c3_199f_409d_893b_5c4b57969210
   Linear clearance of metabolite sn38
273. Reaction_273: C1 [V_T] => C_x [V_T]
   rate = mwb1ec607c_30ee_4835_9e1e_eb8d78862a0e * mwd7b3f48c_b5ce_4201_bf18_87b588f9c924 * mwe7b1d6b6_607b_4094_870c_aa889476deae / (mwe7b1d6b6_607b_4094_870c_aa889476deae + mwbef6cd63_dec1_411a_8eb7_b596b80ed8ee) * min(mwd1549caa_70e1_4889_b902_26e880d64e4c, mw6f1a1e0e_ca2a_4558_aaa3_330acc6e6e47) / mwd1549caa_70e1_4889_b902_26e880d64e4c
   Cancer cell kill by iri (sn38, Emax)
274. Reaction_274: C2 [V_T] => C_x [V_T]
   rate = mwb1ec607c_30ee_4835_9e1e_eb8d78862a0e * mwe243ce15_95b9_40f2_8f29_3135d95a73fe * mwe7b1d6b6_607b_4094_870c_aa889476deae / (mwe7b1d6b6_607b_4094_870c_aa889476deae + mwbef6cd63_dec1_411a_8eb7_b596b80ed8ee * mw0db19015_4935_4f0a_b223_01fb1bb35bea) * min(mwd1549caa_70e1_4889_b902_26e880d64e4c, mw6f1a1e0e_ca2a_4558_aaa3_330acc6e6e47) / mwd1549caa_70e1_4889_b902_26e880d64e4c
   Resistant-clone (C2) kill by iri (sn38, Emax, IC50 x r_resist)
275. Reaction_275: (nothing) => VEGF [V_T]
   rate = mw0f8fa658_4fba_4d2e_9647_d2493d26ffd5 * mw3febe94e_0276_4239_9e78_59d9230f27a2
   Secretion of angiogenic factor by macrophage in tumor
276. Reaction_276: (nothing) => Mac_M1 [V_T]
   rate = mw28ecf480_e0e1_4cab_b671_457bb62a3b4c * mw026862eb_87b1_405a_b373_64e65f51ca39 * mw03a7990c_81f1_435e_9f9e_3f1bab897f4f / (mw03a7990c_81f1_435e_9f9e_3f1bab897f4f + mwe77b8415_1004_4cbd_9482_0132505592fd)
   Recruitment of pro-inflammatory M1 macrophage to tumor
277. Reaction_277: Mac_M1 [V_T] => (nothing)
   rate = mw23a009f5_23a0_4cc0_8660_956fae85e948 * mwcdaa5e6d_b788_43c3_b653_e2eb0788df9d * mwbb0d30c4_09ad_4886_bcd0_fa9a4b39f54c / (mwd1549caa_70e1_4889_b902_26e880d64e4c^2 + mwbb0d30c4_09ad_4886_bcd0_fa9a4b39f54c)
   Macrophage death upon tumor eradication
278. Reaction_278: Mac_M2 [V_T] => (nothing)
   rate = mw23a009f5_23a0_4cc0_8660_956fae85e948 * mw3febe94e_0276_4239_9e78_59d9230f27a2 * mwbb0d30c4_09ad_4886_bcd0_fa9a4b39f54c / (mwd1549caa_70e1_4889_b902_26e880d64e4c^2 + mwbb0d30c4_09ad_4886_bcd0_fa9a4b39f54c)
   Macrophage death upon tumor eradication
279. Reaction_279: Mac_M1 [V_T] => (nothing)
   rate = mwc2b03d7d_1f90_4dc1_af7d_ad8010defa76 * mwcdaa5e6d_b788_43c3_b653_e2eb0788df9d
   Death of macrophage in tumor
280. Reaction_280: Mac_M2 [V_T] => (nothing)
   rate = mwc2b03d7d_1f90_4dc1_af7d_ad8010defa76 * mw3febe94e_0276_4239_9e78_59d9230f27a2
   Death of macrophage in tumor
281. Reaction_281: (nothing) => IL12 [V_T]
   rate = mw46042652_bee2_4b02_a1c9_4b6796e9272e * mw1e822167_b5ac_4dce_8a4e_d05788b1729c
   Secretion of IL-12 by mature cDC1 in the tumor
282. Reaction_282: (nothing) => IL12 [V_T]
   rate = mw912d0634_1a58_4483_8b45_6bd9cdeeb274 * mwcdaa5e6d_b788_43c3_b653_e2eb0788df9d
   Secretion of IL-12 by macrophage in tumor
283. Reaction_283: IL12 [V_T] => (nothing)
   rate = mw07c6270a_fc22_4f35_ac22_2cd432ae2dc2 * mw23ca47ba_c2db_4717_b351_3598396788d5 * mw026862eb_87b1_405a_b373_64e65f51ca39
   Degradation of IL-12 in tumor
284. Reaction_284: (nothing) => TGFb [V_T]
   rate = mw7ad7a09a_e473_4437_b8bc_2c5d7fa9e152 * mwcfb9e3be_468f_4af4_8e2a_d11eab3c5061 * mw3febe94e_0276_4239_9e78_59d9230f27a2
   Bioactive TGFb secretion by M2 macrophages (scaled by f_active_TGFb).
285. Reaction_285: (nothing) => IL10 [V_T]
   rate = mw4065429e_d990_4053_aa32_5d1303591a57 * mw3febe94e_0276_4239_9e78_59d9230f27a2
   Secretion of IL-10 by macrophage in tumor
286. Reaction_286: IL10 [V_T] => (nothing)
   rate = mwcf59c492_aabf_4554_8ec1_79a5648e17aa * mw14d365d8_6e13_457f_9837_2bf4175e1805 * mw026862eb_87b1_405a_b373_64e65f51ca39
   Degradation of IL-10 in tumor
287. Reaction_287: Mac_M1 [V_T] => Mac_M2 [V_T]
   rate = mwf885fdfa_59de_4a00_8621_7ea0e618264b * mwcdaa5e6d_b788_43c3_b653_e2eb0788df9d * (mw10075d85_3f3c_4d0f_aed0_c30c0fe962d0 / (mw10075d85_3f3c_4d0f_aed0_c30c0fe962d0 + mwd283b943_e55e_485c_b184_bf414ce2258a) + mw14d365d8_6e13_457f_9837_2bf4175e1805 / (mw14d365d8_6e13_457f_9837_2bf4175e1805 + mwc2c8c53f_bbdb_4f40_8252_04d1a65d0f87) + mwbde360b1_02af_4b4d_8a6a_250bda39cd1a) / 3
   M1 to M2 macrophage polarization (averaged Hill logic over TGFb, IL-10, IL-6 — max rate at k_M2_pol when all three are saturated).
288. Reaction_288: Mac_M2 [V_T] => Mac_M1 [V_T]
   rate = mw04c83a50_85d8_48c5_b9a0_080d1b3ba5f0 * mw3febe94e_0276_4239_9e78_59d9230f27a2 * (1 - (1 - mw23ca47ba_c2db_4717_b351_3598396788d5 / (mw23ca47ba_c2db_4717_b351_3598396788d5 + mw130dcd5e_f638_47b6_ae7f_022fc78df60f)) * max(0, 1 - mw98044196_bd98_4425_8ef2_5842df842f54 * mwb2ccf7c6_c4e4_4a20_83ea_a8eb8bd4c7e9))
   M2 to M1 macrophage polarization in tumor (IL-12 Hill + IFNg linear sub-saturating - OR logic, max rate capped at k_M1_pol)
289. Reaction_289: (nothing) => PDL1 [syn_M_C]
   rate = mwf992d5e2_1989_49fc_944a_52cc8ebf5cbb * mwb2ccf7c6_c4e4_4a20_83ea_a8eb8bd4c7e9 / (mwb2ccf7c6_c4e4_4a20_83ea_a8eb8bd4c7e9 + mwaa762233_f1fb_4956_b061_0a625f492442) * (1 - mw202098e4_2917_4b2d_b42c_511830322be1 / (mw9f1b3e13_4d41_48e7_ac0d_73179ab9c4c7 * mw16bcfc9b_aac5_4cb8_a902_714d80498de8 / mwdae4b078_3940_4ae3_90ee_d2e8da02e2e5))
   Translocation of PDL1 between cell surface and cytoplasm
290. Reaction_290: (nothing) => PDL2 [syn_M_C]
   rate = mwf992d5e2_1989_49fc_944a_52cc8ebf5cbb * mwbd2bbe0a_1c8e_403f_bc64_48c89dc16368 * mwb2ccf7c6_c4e4_4a20_83ea_a8eb8bd4c7e9 / (mwb2ccf7c6_c4e4_4a20_83ea_a8eb8bd4c7e9 + mwaa762233_f1fb_4956_b061_0a625f492442) * (1 - mw03977c67_019c_4cbd_9a1b_f69c7bad2805 / (mw9f1b3e13_4d41_48e7_ac0d_73179ab9c4c7 * mw16bcfc9b_aac5_4cb8_a902_714d80498de8 / mwdae4b078_3940_4ae3_90ee_d2e8da02e2e5 * mwbd2bbe0a_1c8e_403f_bc64_48c89dc16368))
   Translocation of PDL2 between cell surface and cytoplasm
291. Reaction_291: (nothing) => PDL1 [syn_M_C]
   rate = mw48620263_f54c_4414_adb4_2ac50e0e53af * (mw9f1b3e13_4d41_48e7_ac0d_73179ab9c4c7 / mwdae4b078_3940_4ae3_90ee_d2e8da02e2e5 - mw202098e4_2917_4b2d_b42c_511830322be1) * mw54eef87d_7bef_4225_851d_8bca9a9f5aae
   Translocation of PDL1 between cell surface and cytoplasm
292. Reaction_292: (nothing) => PDL2 [syn_M_C]
   rate = mw48620263_f54c_4414_adb4_2ac50e0e53af * (mw9f1b3e13_4d41_48e7_ac0d_73179ab9c4c7 / mwdae4b078_3940_4ae3_90ee_d2e8da02e2e5 * mwbd2bbe0a_1c8e_403f_bc64_48c89dc16368 - mw03977c67_019c_4cbd_9a1b_f69c7bad2805) * mw54eef87d_7bef_4225_851d_8bca9a9f5aae
   Translocation of PDL2 between cell surface and cytoplasm
293. Reaction_293: CD47 [syn_M_C] + SIRPa [syn_M_C] <=> CD47_SIRPa [syn_M_C]
   rate = (mwb55552a2_089c_4657_8391_ecb05a0e8948 * mwadf0721c_e995_4629_98b5_a07565b1f02b * mw1b5c7c45_d85a_4102_886c_6f2f44740a5e - mw58788fab_94ff_4d0f_9020_32886f410c1b * mwb67ddb61_faa4_4457_bf08_d6113a346017) * mw54eef87d_7bef_4225_851d_8bca9a9f5aae
   binding and unbinding of CD47-SIRPa in synapse
294. Reaction_294: PD1 [syn_M_C] + PDL1 [syn_M_C] <=> PD1_PDL1 [syn_M_C]
   rate = (mwb438f411_db96_4ee3_bb98_8b90ec6904db * mw075587e3_0170_4a29_8c44_a4d0bba23036 * mw53140a32_f3c1_40f7_b6c5_4d29141627f4 - mw3fef35da_9a23_46b6_8bb4_ae040ca857e2 * mw619f174b_20f0_441c_9931_ef41a5a8bf67) * mw54eef87d_7bef_4225_851d_8bca9a9f5aae
   binding and unbinding of PD1 PDL1 in synapse
295. Reaction_295: PD1 [syn_M_C] + PDL2 [syn_M_C] <=> PD1_PDL2 [syn_M_C]
   rate = (mw0f8d95cb_6764_4451_92d5_835d2fbeed91 * mw075587e3_0170_4a29_8c44_a4d0bba23036 * mw91107b21_a916_423b_88dd_6fdec132685f - mw09a4260a_a6c3_4423_b291_bb75f5146a39 * mwb5702333_afcd_48b1_b1bb_63cf633459e8) * mw54eef87d_7bef_4225_851d_8bca9a9f5aae
   binding and unbinding of PD1 PDL2 in synapse
296. Reaction_296: PD1 [syn_M_C] <=> PD1_aPD1 [syn_M_C]
   rate = (2 * mw8553ebbd_0093_46ac_806b_70e8ddc319d5 * mw075587e3_0170_4a29_8c44_a4d0bba23036 * mwc56275fd_78b7_4c08_a5a7_64bcb4bd32b2 / mw14d20201_b896_46c3_8af0_a6b9bdcb95f0 - mwaee72a90_408a_41e2_ab7f_051e8f560e7a * mw0c92962d_6c1b_4b42_995e_c47bf9c8ca46) * mw54eef87d_7bef_4225_851d_8bca9a9f5aae
   binding and unbinding of PD1 to aPD1 on macrophage surface in synapse
297. Reaction_297: PD1_aPD1 [syn_M_C] + PD1 [syn_M_C] <=> PD1_aPD1_PD1 [syn_M_C]
   rate = (mw354a7867_ee50_4b26_84b5_9e96f0090ed7 * mw8553ebbd_0093_46ac_806b_70e8ddc319d5 * mw075587e3_0170_4a29_8c44_a4d0bba23036 * mw0c92962d_6c1b_4b42_995e_c47bf9c8ca46 - 2 * mwaee72a90_408a_41e2_ab7f_051e8f560e7a * mw16da3c96_ef5c_4657_9696_11d289ee6e84) * mw54eef87d_7bef_4225_851d_8bca9a9f5aae
   binding and unbinding of PD1 to PD1-aPD1 on macrophage surface in synapse
298. Reaction_298: PDL1 [syn_M_C] <=> PDL1_aPDL1 [syn_M_C]
   rate = (2 * mw625882e5_6cc5_4ed5_ab14_9280167293e6 * mw53140a32_f3c1_40f7_b6c5_4d29141627f4 * mw34d14913_d1f8_4fa1_a743_a13461867cf8 / mw9fe26a66_7d9b_4d0b_a9e1_a0f3a0a70412 - mw212f9abf_90a1_4c57_8260_a104f95b1159 * mwa465becc_180e_4067_8a8f_1a63b44eedcf) * mw54eef87d_7bef_4225_851d_8bca9a9f5aae
   binding and unbinding of PDL1 to aPDL1 on C1 surface in synapse
299. Reaction_299: PDL1_aPDL1 [syn_M_C] + PDL1 [syn_M_C] <=> PDL1_aPDL1_PDL1 [syn_M_C]
   rate = (mwcf774ecf_e582_4170_b4c0_523dfa1f551d * mw625882e5_6cc5_4ed5_ab14_9280167293e6 * mw53140a32_f3c1_40f7_b6c5_4d29141627f4 * mwa465becc_180e_4067_8a8f_1a63b44eedcf - 2 * mw212f9abf_90a1_4c57_8260_a104f95b1159 * mw22819c62_2abc_47a2_821e_f470f73ec5a0) * mw54eef87d_7bef_4225_851d_8bca9a9f5aae
   binding and unbinding of PDL1 to PDL1-aPDL1 on cancer cell surface in synapse
300. Reaction_300: CD80m [syn_M_C] + CD80m [syn_M_C] <=> CD80 [syn_M_C]
   rate = (mwa64ccb50_c86e_492c_ae99_e77c2b657e1b * mw90273c97_6645_463f_96ed_b255aba55f0f * mw90273c97_6645_463f_96ed_b255aba55f0f - mwb7b6dffd_7e4a_4b79_bdcd_254a69d06ba5 * mw70ce5572_9183_4fa5_80a8_cc123edb9e41) * mw54eef87d_7bef_4225_851d_8bca9a9f5aae
   self-association and dissociation of CD80 monomers in synapse
301. Reaction_301: CD80m [syn_M_C] + PDL1 [syn_M_C] <=> PDL1_CD80 [syn_M_C]
   rate = (mw88afd67e_f430_4c4c_bec6_53458afdd629 * mw90273c97_6645_463f_96ed_b255aba55f0f * mw53140a32_f3c1_40f7_b6c5_4d29141627f4 - mwec734bd3_e9a5_4146_87ff_489639a8c1fb * mwca7077e1_4611_4cdb_97d2_0d8030f229a7) * mw54eef87d_7bef_4225_851d_8bca9a9f5aae
   binding and unbinding of CD80 and PDL1 in synapse
302. Reaction_302: C1 [V_T] => C_x [V_T]
   rate = mw24e8974e_6297_46e3_9b1c_b756318b5715 * mwd7b3f48c_b5ce_4201_bf18_87b588f9c924 * mwcdaa5e6d_b788_43c3_b653_e2eb0788df9d / (mwcdaa5e6d_b788_43c3_b653_e2eb0788df9d + mwbf5e0172_58f7_4450_b3df_5f72075645e1 * mwd1549caa_70e1_4889_b902_26e880d64e4c + mw0ebcbcfd_1ae1_4b65_978f_4079890aa5d9) * (1 - mw6dde62eb_9b86_4133_b19c_cbf75246759d) * (1 - mw61796d4d_e0dd_4108_b081_4a0ba0efa139)
   M1 macrophage-mediated killing of cancer cell
303. Reaction_303: (nothing) => TGFb [V_T]
   rate = mw7ad7a09a_e473_4437_b8bc_2c5d7fa9e152 * mwff8561b5_9a7e_4260_9f10_f3df7865f28d * mwf05b69e3_55d7_4016_97f6_407c2a513dec
   Bioactive TGFb secretion by myCAFs (scaled by f_active_TGFb).
304. Reaction_304: (nothing) => qPSC [V_T]
   rate = mw7939c2a1_2d3d_4376_a2c8_c7ee4bd49960 * mw026862eb_87b1_405a_b373_64e65f51ca39 * (mw3b335996_41e4_4e99_81a3_58b9486d2341 - mw1ef278bd_7285_42ce_a22a_3933722aa48e / mw026862eb_87b1_405a_b373_64e65f51ca39) / mw3b335996_41e4_4e99_81a3_58b9486d2341
   Encounter resident PSCs as tumor expands into pancreas
305. Reaction_305: qPSC [V_T] => myCAF [V_T]
   rate = mw6106f5cb_ee98_4abb_b16d_8c197e312129 * mw1ef278bd_7285_42ce_a22a_3933722aa48e * mw10075d85_3f3c_4d0f_aed0_c30c0fe962d0 / (mwfe5b6ca0_cffa_4435_8de7_641eb61ea7ac + mw10075d85_3f3c_4d0f_aed0_c30c0fe962d0)
   PSC activation to myCAF (TGFb-driven, Biffi 2019)
306. Reaction_306: qPSC [V_T] => iCAF [V_T]
   rate = mw2354e3bf_3362_425a_8b5c_47c8bae2b759 * mw1ef278bd_7285_42ce_a22a_3933722aa48e * mwed02d2db_8656_407f_898e_09ced3e8a95e * (1 + mwd9d95ff3_5486_424f_a92a_ef02cad281a3 * mw9bc1b311_36bf_4468_afba_b55265611c4f)
   PSC activation to iCAF (IL-1-driven + IL-6 feedback)
307. Reaction_307: qPSC [V_T] => apCAF [V_T]
   rate = mw2d01b344_1e87_4182_8d0d_074fbabf0cb4 * mw1ef278bd_7285_42ce_a22a_3933722aa48e
   PSC activation to apCAF (constitutive low rate, Elyada 2019)
308. Reaction_308: iCAF [V_T] => myCAF [V_T]
   rate = mwb11e00e2_05d5_4427_a4ba_0613a534019f * mw4fe7a3d7_34c3_4579_9003_6fe425f58ffa * mw10075d85_3f3c_4d0f_aed0_c30c0fe962d0 / (mwfe5b6ca0_cffa_4435_8de7_641eb61ea7ac + mw10075d85_3f3c_4d0f_aed0_c30c0fe962d0)
   iCAF->myCAF interconversion (TGFb-driven plasticity)
309. Reaction_309: myCAF [V_T] => iCAF [V_T]
   rate = mw1049eed4_47de_4383_a92f_0dc193df0606 * mwf05b69e3_55d7_4016_97f6_407c2a513dec * mwed02d2db_8656_407f_898e_09ced3e8a95e * (1 + mwd9d95ff3_5486_424f_a92a_ef02cad281a3 * mw9bc1b311_36bf_4468_afba_b55265611c4f)
   myCAF->iCAF interconversion (IL-1-driven + IL-6 feedback)
310. Reaction_310: (nothing) => myCAF [V_T]
   rate = mwbc63fd23_fe87_4efd_b32e_d010d9f99af3 * mwf05b69e3_55d7_4016_97f6_407c2a513dec * (1 - mwf05b69e3_55d7_4016_97f6_407c2a513dec / ((1 - mw71c4cfc4_f47c_4a98_82ba_3807779abb5f) * (1 - mwbe92b83f_d3b6_4a03_98c9_c7c989a5c3b8) * (mw4a1ea009_5264_49ec_9aae_18b0fea13934 * mwd1549caa_70e1_4889_b902_26e880d64e4c + mw356f645d_bf20_4495_8a3b_78bf87bc6c9d * mw8b50e1b3_8bb6_4999_8a0b_f6a7c8459118) + mw0ebcbcfd_1ae1_4b65_978f_4079890aa5d9))
   myCAF proliferation: logistic on subtype-partitioned cap (stick-breaking simplex)
311. Reaction_311: (nothing) => iCAF [V_T]
   rate = mw04ccf632_a248_4e4c_8bd7_abc2bb78299a * mw4fe7a3d7_34c3_4579_9003_6fe425f58ffa * (1 - mw4fe7a3d7_34c3_4579_9003_6fe425f58ffa / ((1 - mw71c4cfc4_f47c_4a98_82ba_3807779abb5f) * mwbe92b83f_d3b6_4a03_98c9_c7c989a5c3b8 * (mw4a1ea009_5264_49ec_9aae_18b0fea13934 * mwd1549caa_70e1_4889_b902_26e880d64e4c + mw356f645d_bf20_4495_8a3b_78bf87bc6c9d * mw8b50e1b3_8bb6_4999_8a0b_f6a7c8459118) + mw0ebcbcfd_1ae1_4b65_978f_4079890aa5d9))
   iCAF proliferation: logistic on subtype-partitioned cap (stick-breaking simplex)
312. Reaction_312: (nothing) => apCAF [V_T]
   rate = mw0c43f087_66f1_4b14_ab51_7006074cfa78 * mwcbc45f24_ad48_4a24_ab02_50259ec82953 * (1 - mwcbc45f24_ad48_4a24_ab02_50259ec82953 / (mw71c4cfc4_f47c_4a98_82ba_3807779abb5f * (mw4a1ea009_5264_49ec_9aae_18b0fea13934 * mwd1549caa_70e1_4889_b902_26e880d64e4c + mw356f645d_bf20_4495_8a3b_78bf87bc6c9d * mw8b50e1b3_8bb6_4999_8a0b_f6a7c8459118) + mw0ebcbcfd_1ae1_4b65_978f_4079890aa5d9))
   apCAF proliferation: logistic on subtype-partitioned cap (stick-breaking simplex; Elyada 2019)
313. Reaction_313: qPSC [V_T] => (nothing)
   rate = mw23a009f5_23a0_4cc0_8660_956fae85e948 * mw1ef278bd_7285_42ce_a22a_3933722aa48e * mwbb0d30c4_09ad_4886_bcd0_fa9a4b39f54c / (mwd1549caa_70e1_4889_b902_26e880d64e4c^2 + mwbb0d30c4_09ad_4886_bcd0_fa9a4b39f54c)
   qPSC clearance upon tumor eradication
314. Reaction_314: iCAF [V_T] => (nothing)
   rate = mw23a009f5_23a0_4cc0_8660_956fae85e948 * mw4fe7a3d7_34c3_4579_9003_6fe425f58ffa * mwbb0d30c4_09ad_4886_bcd0_fa9a4b39f54c / (mwd1549caa_70e1_4889_b902_26e880d64e4c^2 + mwbb0d30c4_09ad_4886_bcd0_fa9a4b39f54c) * (1 - mw8b50e1b3_8bb6_4999_8a0b_f6a7c8459118)
   iCAF clearance upon tumor eradication (suppressed by stiff ECM niche)
315. Reaction_315: myCAF [V_T] => (nothing)
   rate = mw23a009f5_23a0_4cc0_8660_956fae85e948 * mwf05b69e3_55d7_4016_97f6_407c2a513dec * mwbb0d30c4_09ad_4886_bcd0_fa9a4b39f54c / (mwd1549caa_70e1_4889_b902_26e880d64e4c^2 + mwbb0d30c4_09ad_4886_bcd0_fa9a4b39f54c) * (1 - mw8b50e1b3_8bb6_4999_8a0b_f6a7c8459118)
   myCAF clearance upon tumor eradication (suppressed by stiff ECM niche)
316. Reaction_316: apCAF [V_T] => (nothing)
   rate = mw23a009f5_23a0_4cc0_8660_956fae85e948 * mwcbc45f24_ad48_4a24_ab02_50259ec82953 * mwbb0d30c4_09ad_4886_bcd0_fa9a4b39f54c / (mwd1549caa_70e1_4889_b902_26e880d64e4c^2 + mwbb0d30c4_09ad_4886_bcd0_fa9a4b39f54c) * (1 - mw8b50e1b3_8bb6_4999_8a0b_f6a7c8459118)
   apCAF clearance upon tumor eradication (suppressed by stiff ECM niche)
317. Reaction_317: qPSC [V_T] => (nothing)
   rate = mw89899a2e_7d0f_480e_b16c_788e5c971c04 * mw1ef278bd_7285_42ce_a22a_3933722aa48e
   Constitutive death of quiescent PSCs
318. Reaction_318: iCAF [V_T] => (nothing)
   rate = mwa4493737_de0a_4b98_993a_bf9522893c48 * mw4fe7a3d7_34c3_4579_9003_6fe425f58ffa
   Constitutive death of iCAFs
319. Reaction_319: myCAF [V_T] => (nothing)
   rate = mw66e1c7f1_5913_4a54_8a6f_e75f4700e167 * mwf05b69e3_55d7_4016_97f6_407c2a513dec
   Constitutive death of myCAFs
320. Reaction_320: apCAF [V_T] => (nothing)
   rate = mw3f4b11dd_7947_4e2e_a9ca_5b990a6bb8b5 * mwcbc45f24_ad48_4a24_ab02_50259ec82953
   Constitutive death of apCAFs
321. Reaction_321: (nothing) => collagen [V_T]
   rate = mw0c781d5f_a662_475b_a88d_0142071c0982 * (1 - mwf23ac8b9_5673_433e_84ad_5f33947bb13b)^2 * mwf05b69e3_55d7_4016_97f6_407c2a513dec * (mwb34cd48e_4ffc_4be0_bbba_6cf6e946977a + (1 - mwb34cd48e_4ffc_4be0_bbba_6cf6e946977a) * mw10075d85_3f3c_4d0f_aed0_c30c0fe962d0 / (mwaa985a7b_ec1d_40b9_974c_e8409d330f8e + mw10075d85_3f3c_4d0f_aed0_c30c0fe962d0))
   Collagen secretion by myCAFs ((1-phi)^2 cap, f_col_basal + (1-f_col_basal)*H_TGFb_col)
322. Reaction_322: collagen [V_T] => (nothing)
   rate = (mw4d21c431_e7f4_470a_b605_509b6a0cbb21 + mw5380c87e_69ae_4465_8670_e3c99dafb88f * mw3febe94e_0276_4239_9e78_59d9230f27a2 / mw026862eb_87b1_405a_b373_64e65f51ca39 * mw8ee42af4_e468_4743_b14b_f86fedd16f9f) * mwb2c823f0_d234_4311_b745_563173da9d17
   Collagen degradation: constitutive turnover + M2 MMP activity gated by f_nascent (LOX-crosslinking shield)
323. Reaction_323: (nothing) => CXCL12 [V_T]
   rate = mw5047d970_dedb_43cb_b0c8_0584b0401011 * mw4fe7a3d7_34c3_4579_9003_6fe425f58ffa
   CXCL12 secretion by iCAFs (T cell exclusion, Elyada 2019, Ogawa 2021)
324. Reaction_324: (nothing) => CXCL12 [V_T]
   rate = mw50575317_014c_49bf_8855_ae11d4b34f29 * mwd1549caa_70e1_4889_b902_26e880d64e4c
   CXCL12 secretion by PDAC tumor cells (Feig et al. 2013)
325. Reaction_325: CXCL12 [V_T] => (nothing)
   rate = mwfbcfa649_475b_4340_ba6a_c16171794824 * mw811deae6_7c5d_435d_8546_24e24cb4ea5e * mw026862eb_87b1_405a_b373_64e65f51ca39
   CXCL12 degradation in tumor